Reaction catalysed:
- a UDP-2-N,3-O-bis[(3R)-3-hydroxyacyl]-alpha-D-glucosamine + H2O = a lipid X + UMP + 2 H(+)
Rhea reactions: UDP-2-N,3-O-bis[(3R)-3-hydroxytetradecanoyl]-alpha-D-glucosamine + H2O = 2-N,3-O-bis[(3R)-3-hydroxytetradecanoyl]-alpha-D-glucosaminyl 1-phosphate + UMP + 2 H(+) (RHEA:25213); a UDP-2-N,3-O-bis[(3R)-3-hydroxyacyl]-alpha-D-glucosamine + H2O = a lipid X + UMP + 2 H(+) (RHEA:67824)
Cofactors recorded on its proteins: Mn(2+) (162), Mg(2+) (1)
Pathways recorded on its proteins:
- Glycolipid biosynthesis; lipid IV(A) biosynthesis; lipid IV(A) from (3R)-3-hydroxytetradecanoyl-[acyl-carrier-protein] and UDP-N-acetyl-alpha-D-glucosamine (163)

Swiss-Prot proteins (163 in 163 organisms):
- Actinobacillus succinogenes (strain ATCC 55618 / DSM 22257 / CCUG 43843 / 130Z): lpxH (A6VR19)
- Aeromonas hydrophila subsp. hydrophila (strain ATCC 7966 / DSM 30187 / BCRC 13018 / CCUG 14551 / JCM 1027 / KCTC 2358 / NCIMB 9240 / NCTC 8049): lpxH (A0KLW6)
- Aeromonas salmonicida (strain A449): lpxH (A4SLC4)
- Aliivibrio fischeri (strain ATCC 700601 / ES114) (Vibrio fischeri): lpxH (Q5E4E9)
- Aliivibrio fischeri (strain MJ11) (Vibrio fischeri): lpxH (B5FF31)
- Aliivibrio salmonicida (strain LFI1238) (Vibrio salmonicida (strain LFI1238)): lpxH (B6EH41)
- Aromatoleum aromaticum (strain DSM 19018 / LMG 30748 / EbN1) (Azoarcus sp. (strain EbN1)): lpxH (Q5P1I2)
- Azotobacter vinelandii (strain DJ / ATCC BAA-1303): lpxH (C1DHE3)
- Blochmanniella floridana: lpxH (Q7VRB5)
- Blochmanniella pennsylvanica (strain BPEN): lpxH (Q493A2)
- Bordetella bronchiseptica (strain ATCC BAA-588 / NCTC 13252 / RB50) (Alcaligenes bronchisepticus): lpxH (Q7WLL3)
- Bordetella parapertussis (strain 12822 / ATCC BAA-587 / NCTC 13253): lpxH (Q7W865)
- Bordetella pertussis (strain Tohama I / ATCC BAA-589 / NCTC 13251): lpxH (Q7VX99)
- Caulobacter vibrioides (strain ATCC 19089 / CIP 103742 / CB 15) (Caulobacter crescentus): lpxI (Q9A716)
- Cellvibrio japonicus (strain Ueda107) (Pseudomonas fluorescens subsp. cellulosa): lpxH (B3PHJ5)
- Chromobacterium violaceum (strain ATCC 12472 / DSM 30191 / JCM 1249 / CCUG 213 / NBRC 12614 / NCIMB 9131 / NCTC 9757 / MK): lpxH (Q7NT75)
- Chromohalobacter israelensis (strain ATCC BAA-138 / DSM 3043 / CIP 106854 / NCIMB 13768 / 1H11) (Chromohalobacter salexigens): lpxH (Q1QVV3)
- Coxiella burnetii (strain CbuG_Q212) (Coxiella burnetii (strain Q212)): lpxH (B6IZ08)
- Coxiella burnetii (strain Dugway 5J108-111): lpxH (A9KBJ4)
- Coxiella burnetii (strain RSA 331 / Henzerling II): lpxH (A9N926)
- Coxiella burnetii (strain RSA 493 / Nine Mile phase I): lpxH (Q83BL5)
- Cronobacter sakazakii (strain ATCC BAA-894) (Enterobacter sakazakii): lpxH (A7MJY7)
- Ectopseudomonas mendocina (strain ymp) (Pseudomonas mendocina): lpxH (A4XVG4)
- Edwardsiella ictaluri (strain 93-146): lpxH (C5B8V8)
- Enterobacter sp. (strain 638): lpxH (A4W7I2)
- Escherichia coli (strain 55989 / EAEC): lpxH (B7L7F1)
- Escherichia coli (strain ATCC 8739 / DSM 1576 / NBRC 3972 / NCIMB 8545 / WDCM 00012 / Crooks): lpxH (B1IZ77)
- Escherichia coli (strain K12 / DH10B): lpxH (B1XGC2)
- Escherichia coli (strain K12 / MC4100 / BW2952): lpxH (C4ZUX2)
- Escherichia coli (strain K12): lpxH (P43341)
- Escherichia coli (strain SE11): lpxH (B6I0G9)
- Escherichia coli (strain SMS-3-5 / SECEC): lpxH (B1LKE3)
- Escherichia coli (strain UTI89 / UPEC): lpxH (Q1RF10)
- Escherichia coli O127:H6 (strain E2348/69 / EPEC): lpxH (B7UKK1)
- Escherichia coli O139:H28 (strain E24377A / ETEC): lpxH (A7ZIT3)
- Escherichia coli O157:H7: lpxH (Q8XCU1)
- Escherichia coli O157:H7 (strain EC4115 / EHEC): lpxH (B5YPN9)
- Escherichia coli O17:K52:H18 (strain UMN026 / ExPEC): lpxH (B7N978)
- Escherichia coli O1:K1 / APEC: lpxH (A1A8J0)
- Escherichia coli O45:K1 (strain S88 / ExPEC): lpxH (B7ME47)
- Escherichia coli O6:H1 (strain CFT073 / ATCC 700928 / UPEC): lpxH (Q8FK47)
- Escherichia coli O6:K15:H31 (strain 536 / UPEC): lpxH (Q0TKB7)
- Escherichia coli O7:K1 (strain IAI39 / ExPEC): lpxH (B7NL16)
- Escherichia coli O8 (strain IAI1): lpxH (B7M4M7)
- Escherichia coli O81 (strain ED1a): lpxH (B7MRI7)
- Escherichia coli O9:H4 (strain HS): lpxH (A7ZXH9)
- Escherichia fergusonii (strain ATCC 35469 / DSM 13698 / CCUG 18766 / IAM 14443 / JCM 21226 / LMG 7866 / NBRC 102419 / NCTC 12128 / CDC 0568-73): lpxH (B7LJI2)
- Haemophilus ducreyi (strain 35000HP / ATCC 700724): lpxH (Q7VKH0)
- Haemophilus influenzae (strain 86-028NP): lpxH (Q4QMG1)
- Haemophilus influenzae (strain ATCC 51907 / DSM 11121 / KW20 / Rd): lpxH (P44046)
- Haemophilus influenzae (strain PittEE): lpxH (A5UDZ1)
- Haemophilus influenzae (strain PittGG): lpxH (A5UHN7)
- Hahella chejuensis (strain KCTC 2396): lpxH (Q2SK43)
- Hamiltonella defensa subsp. Acyrthosiphon pisum (strain 5AT): lpxH (C4K6H0)
- Histophilus somni (strain 129Pt) (Haemophilus somnus): lpxH (Q0I254)
- Histophilus somni (strain 2336) (Haemophilus somnus): lpxH (B0UVZ2)
- Klebsiella pneumoniae subsp. pneumoniae (strain ATCC 700721 / MGH 78578): lpxH (A6T5R0)
- Klebsiella variicola (strain 342) (Klebsiella pneumoniae): lpxH (B5Y0K8)
- Laribacter hongkongensis (strain HLHK9): lpxH (C1D6W3)
- Mannheimia succiniciproducens (strain KCTC 0769BP / MBEL55E): lpxH (Q65V94)
- Marinobacter nauticus (strain ATCC 700491 / DSM 11845 / VT8) (Marinobacter aquaeolei): lpxH (A1U1R0)
- Neisseria gonorrhoeae (strain ATCC 700825 / FA 1090): lpxH (Q5F6U7)
- Neisseria meningitidis serogroup A / serotype 4A (strain DSM 15465 / Z2491): lpxH (Q9JVS0)
- Neisseria meningitidis serogroup B (strain ATCC BAA-335 / MC58): lpxH (Q9K0P2)
- Neisseria meningitidis serogroup C (strain 053442): lpxH (A9M211)
- Neisseria meningitidis serogroup C / serotype 2a (strain ATCC 700532 / DSM 15464 / FAM18): lpxH (A1KSF3)
- Nitrosococcus oceani (strain ATCC 19707 / BCRC 17464 / JCM 30415 / NCIMB 11848 / C-107): lpxH (Q3J8Y6)
- Pasteurella multocida (strain Pm70): lpxH (Q9CPE3)
- Pectobacterium atrosepticum (strain SCRI 1043 / ATCC BAA-672) (Erwinia carotovora subsp. atroseptica): lpxH (Q6D2E1)
- Pectobacterium carotovorum subsp. carotovorum (strain PC1): lpxH (C6DAX5)
- Photobacterium profundum (strain SS9): lpxH (Q6LT69)
- Photorhabdus laumondii subsp. laumondii (strain DSM 15139 / CIP 105565 / TT01) (Photorhabdus luminescens subsp. laumondii): lpxH (Q7N0S3)
- Porphyromonas gingivalis (strain ATCC BAA-308 / W83): PG_1778 (Q7MTZ8)
- Proteus mirabilis (strain HI4320): lpxH (B4F1M8)
- Pseudomonas aeruginosa (strain ATCC 15692 / DSM 22644 / CIP 104116 / JCM 14847 / LMG 12228 / 1C / PRS 101 / PAO1): lpxH (Q9I2V0)
- Pseudomonas aeruginosa (strain LESB58): lpxH (B7VB87)
- Pseudomonas aeruginosa (strain UCBPP-PA14): lpxH (Q02KT3)
- Pseudomonas entomophila (strain DSM 28517 / CCUG 61470 / CECT 7985 / L48): lpxH (Q1IBQ2)
- Pseudomonas fluorescens (strain ATCC BAA-477 / NRRL B-23932 / Pf-5): lpxH (Q4K9R8)
- Pseudomonas fluorescens (strain Pf0-1): lpxH (Q3KA25)
- Pseudomonas fluorescens (strain SBW25): lpxH (C3JYD6)
- Pseudomonas paraeruginosa (strain DSM 24068 / PA7) (Pseudomonas aeruginosa (strain PA7)): lpxH (A6V730)
- Pseudomonas putida (strain ATCC 47054 / DSM 6125 / CFBP 8728 / NCIMB 11950 / KT2440): lpxH (Q88IU7)
- Pseudomonas putida (strain ATCC 700007 / DSM 6899 / JCM 31910 / BCRC 17059 / LMG 24140 / F1): lpxH (A5W461)
- Pseudomonas putida (strain GB-1): lpxH (B0KUU3)
- Pseudomonas putida (strain W619): lpxH (B1J842)
- Pseudomonas savastanoi pv. phaseolicola (strain 1448A / Race 6) (Pseudomonas syringae pv. phaseolicola (strain 1448A / Race 6)): lpxH (Q48L09)
- Pseudomonas syringae pv. syringae (strain B728a): lpxH (Q4ZVP2)
- Pseudomonas syringae pv. tomato (strain ATCC BAA-871 / DC3000): lpxH (Q87YP9)
- Psychromonas ingrahamii (strain DSM 17664 / CCUG 51855 / 37): lpxH (A1SWR2)
- Ralstonia nicotianae (strain ATCC BAA-1114 / GMI1000) (Ralstonia solanacearum): lpxH (Q8Y081)
- Salmonella agona (strain SL483): lpxH (B5EYD5)
- Salmonella arizonae (strain ATCC BAA-731 / CDC346-86 / RSK2980): lpxH (A9MLB0)
- Salmonella choleraesuis (strain SC-B67): lpxH (Q57S31)
- Salmonella dublin (strain CT_02021853): lpxH (B5FLP5)
- Salmonella enteritidis PT4 (strain P125109): lpxH (B5QUU8)
- Salmonella gallinarum (strain 287/91 / NCTC 13346): lpxH (B5R6W8)
- Salmonella heidelberg (strain SL476): lpxH (B4T9M8)
- Salmonella newport (strain SL254): lpxH (B4SXP0)
- Salmonella paratyphi A (strain AKU_12601): lpxH (B5BD00)
- Salmonella paratyphi A (strain ATCC 9150 / SARB42): lpxH (Q5PCF3)
- Salmonella paratyphi B (strain ATCC BAA-1250 / SPB7): lpxH (A9MW33)
- Salmonella paratyphi C (strain RKS4594): lpxH (C0PVI6)
- Salmonella schwarzengrund (strain CVM19633): lpxH (B4TN57)
- Salmonella typhi: lpxH (Q8Z8P7)
- Salmonella typhimurium (strain LT2 / SGSC1412 / ATCC 700720): lpxH (Q8ZR69)
- Serratia proteamaculans (strain 568): lpxH (A8GAX8)
- Shewanella amazonensis (strain ATCC BAA-1098 / SB2B): lpxH (A1S4X0)
- Shewanella baltica (strain OS155 / ATCC BAA-1091): lpxH (A3D300)
- Shewanella baltica (strain OS185): lpxH (A6WLP6)
- Shewanella baltica (strain OS195): lpxH (A9KWH2)
- Shewanella baltica (strain OS223): lpxH (B8E5F4)
- Shewanella frigidimarina (strain NCIMB 400): lpxH (Q07ZX3)
- Shewanella halifaxensis (strain HAW-EB4): lpxH (B0TLV4)
- Shewanella loihica (strain ATCC BAA-1088 / PV-4): lpxH (A3QFY1)
- Shewanella oneidensis (strain ATCC 700550 / JCM 31522 / CIP 106686 / LMG 19005 / NCIMB 14063 / MR-1): lpxH (Q8EG24)
- Shewanella pealeana (strain ATCC 700345 / ANG-SQ1): lpxH (A8H619)
- Shewanella piezotolerans (strain WP3 / JCM 13877): lpxH (B8CRG2)
- Shewanella putrefaciens (strain CN-32 / ATCC BAA-453): lpxH (A4Y5H7)
- Shewanella sp. (strain ANA-3): lpxH (A0KYM4)
- Shewanella sp. (strain MR-4): lpxH (Q0HH96)
- Shewanella sp. (strain MR-7): lpxH (Q0HTK2)
- Shewanella sp. (strain W3-18-1): lpxH (A1RL94)
- Shigella boydii serotype 18 (strain CDC 3083-94 / BS512): lpxH (B2TTB5)
- Shigella boydii serotype 4 (strain Sb227): lpxH (Q324Y1)
- Shigella dysenteriae serotype 1 (strain Sd197): lpxH (Q32JL2)
- Shigella flexneri: lpxH (Q83M28)
- Shigella flexneri serotype 5b (strain 8401): lpxH (Q0T778)
- Shigella sonnei (strain Ss046): lpxH (Q3Z4P3)
- Sodalis glossinidius (strain morsitans): lpxH (Q2NV47)
- Stenotrophomonas maltophilia (strain K279a): lpxH (B2FQP4)
- Stenotrophomonas maltophilia (strain R551-3): lpxH (B4SLL1)
- Stutzerimonas stutzeri (strain A1501) (Pseudomonas stutzeri): lpxH (A4VL70)
- Tolumonas auensis (strain DSM 9187 / NBRC 110442 / TA 4): lpxH (C4LG06)
- Vibrio atlanticus (strain LGP32) (Vibrio splendidus (strain Mel32)): lpxH (B7VGZ3)
- Vibrio cholerae serotype O1 (strain ATCC 39315 / El Tor Inaba N16961): lpxH (Q9KQZ7)
- Vibrio cholerae serotype O1 (strain ATCC 39541 / Classical Ogawa 395 / O395): lpxH (A5F743)
- Vibrio cholerae serotype O1 (strain M66-2): lpxH (C3LNF3)
- Vibrio parahaemolyticus serotype O3:K6 (strain RIMD 2210633): lpxH (Q87QK1)
- Vibrio vulnificus (strain CMCP6): lpxH (Q8D8Q9)
- Vibrio vulnificus (strain YJ016): lpxH (Q7MLR7)
- Wigglesworthia glossinidia brevipalpis: lpxH (Q8D2V8)
- Xanthomonas campestris pv. campestris (strain 8004): lpxH (Q4URK1)
- Xanthomonas campestris pv. campestris (strain ATCC 33913 / DSM 3586 / NCPPB 528 / LMG 568 / P 25): lpxH (P58976)
- Xanthomonas campestris pv. campestris (strain B100): lpxH (B0RU17)
- Xanthomonas citri pv. citri (strain 306): lpxH (P58975)
- Xanthomonas oryzae pv. oryzae (strain KACC10331 / KXO85): lpxH (Q5GWJ5)
- Xanthomonas oryzae pv. oryzae (strain MAFF 311018): lpxH (Q2NZQ3)
- Xanthomonas oryzae pv. oryzae (strain PXO99A): lpxH (B2SMK4)
- Xylella fastidiosa (strain 9a5c): lpxH (Q9PAD0)
- Xylella fastidiosa (strain M12): lpxH (B0U5J4)
- Xylella fastidiosa (strain M23): lpxH (B2I9U7)
- Xylella fastidiosa (strain Temecula1 / ATCC 700964): lpxH (Q87A66)
- Yersinia enterocolitica serotype O:8 / biotype 1B (strain NCTC 13174 / 8081): lpxH (A1JNQ2)
- Yersinia pestis: lpxH (Q8ZCB8)
- Yersinia pestis (strain Pestoides F): lpxH (A4TP65)
- Yersinia pestis bv. Antiqua (strain Angola): lpxH (A9R251)
- Yersinia pestis bv. Antiqua (strain Antiqua): lpxH (Q1C4T9)
- Yersinia pestis bv. Antiqua (strain Nepal516): lpxH (Q1CKY3)
- Yersinia pseudotuberculosis serotype I (strain IP32953): lpxH (Q66DL1)
- Yersinia pseudotuberculosis serotype IB (strain PB1/+): lpxH (B2K7N0)
- Yersinia pseudotuberculosis serotype O:1b (strain IP 31758): lpxH (A7FL48)
- Yersinia pseudotuberculosis serotype O:3 (strain YPIII): lpxH (B1JHJ3)

This is EC 3.6.1.54, UDP-2,3-diacylglucosamine diphosphatase.
Other names: UDP-2,3-bis(3-hydroxytetradecanoyl)glucosamine diphosphatase; UDP-2,3-diacylglucosamine hydrolase; UDP-2,3-diacylglucosamine pyrophosphatase; UDP-2-N,3-O-bis[(3R)-3-hydroxytetradecanoyl]-alpha-D-glucosamine 2-N,3-O-bis[(3R)-3-hydroxytetradecanoyl]-alpha-D-glucosaminyl 1-phosphate phosphohydrolase
Class: Hydrolases (EC 3.-.-.-) > Acting on acid anhydrides (EC 3.6.-.-) > In phosphorus-containing anhydrides (EC 3.6.1.-)
Comments:
- The enzyme catalyzes a step in the biosynthesis of lipid A.
- Formerly EC 3.6.1.n5.
